A drug

## Properties
  Component: Cinnamon bark, Akebia stem, Corydalis tuber, Peach kernel, Lindera root, Pharbitis seed, Rhubarb, Moutan bark

## Efficacy
  Analgesic

The drug described above: Hachimisenkiho
KEGG drug D12101

## Classification
  Risk category of Japanese OTC drugs > Second-class OTC drugs > TCM formulas > Hachimisenkiho
  Traditional Chinese Medicine in Japan > Formulas > Purgative formulas > Purgative formulas
  Traditional Chinese Medicine in Japan > Formulas > Formulas for blood > Formulas for removing blood stasis
  Traditional Chinese Medicine in Japan > Formulas > Other formulas > Formulas for treating back and stomach pains

## Cross-references
  PubChem: 497620514
